GLI1 mutation
KEGG variant 2735v1, Homo sapiens
Type: Loss of function
Gene: GLI1  zinc finger protein GLI1 isoform 1

Variations:
* mutations; OmimVar: 165220

Networks:
* HH signaling (nt06501)

Diseases:
* Postaxial polydactyly (H01852)
* Preaxial polydactyly (H02332)

References:
* Sasai N et al. Hedgehog Signal and Genetic Disorders. Front Genet 10:1103 (2019) PMID:31781166
